Organism: Pseudomonas aeruginosa PAO1
Location: Cytoplasmic Membrane
General function: transmembrane transport, cation transport
Specific function: cation transmembrane transporter activity

Gene Ontology:
Component: integral component of membrane
Function: cation transmembrane transporter activity
Process: transmembrane transport; cation transport

Protein: probable cation efflux system protein (PA0397); also called czcD